Organism: Homo sapiens

Regulation collected from pathway and interaction resources:
- EP300 (Histone acetyltransferase p300) activates [this gene product] [BioGRID, CancerCellMap, HINT, HPRD, SIGNOR, Wang; PMID 12391150, 12050117, 15546612, 17300219]
- CDK8 (Cyclin-dependent kinase 8) acts on [this gene product] [HPRD, PhosphoPoint; PMID 15546612]
- FOXO1 (Forkhead box protein O1) activates [this gene product] [SPIKE; PMID 18391971]
- GSK3B (Glycogen synthase kinase-3 beta) inhibits [this gene product] [SIGNOR; PMID 19740771]
- SP1 (Transcription factor Sp1) regulates transcription of [this gene product] [PAZAR; PMID 10722737, 10919991]
- HDAC7 (Histone deacetylase 7) represses transcription of [this gene product] [TRRUST; PMID 20203086]
- Binding partners, no direction known: CREBBP [HPRD, Wang; PMID 12050117]; [this gene product] [HPRD, NetPath; PMID 11101851]; SMAD4 [Cui2007, Wang]

Intercellular roles and location: intracellular
NetPath pathways: Notch

Target: MAML1
Identifier: Q92585
Protein name: Mastermind-like protein 1